Zscan21 (MGI:MGI:99182)
Organism: Mus musculus
Type: Gene Ontology causal activity model

Annotated activities:
- Zscan21 has DNA binding [PMID 8625807]
- Zscan21 acts causally upstream of or within positive regulation of DNA-templated transcription [PMID 1284028]
Other statements:
- Zscan21 (located in nucleus) [PMID 1397691]